Source: MetaCyc pathway diagram

Processes:
1. O2 + 2 FADH2 + 2,4,6-trichlorophenol => 3 H+ + 2 FAD + 2,6-dichlorohydroquinone + H2O + chloride
   catalysed by: TcpA
2. O2 + 2 FADH2 + 2,6-dichlorohydroquinone => 6-chlorohydroxyquinol + 2 H+ + 2 FAD + H2O + chloride
   catalysed by: TcpA
3. 6-chlorohydroxyquinol + O2 => 2 H+ + 2-chloromaleylacetate
   catalysed by: TcpC
4. NAD(P)H + 2-chloromaleylacetate + H+ => NAD(P)+ + 5-chloro-3-oxoadipate
   catalysed by: TcpD; LinF; TcbF; maleylacetate reductase 1; PcpE; ClcE; MacA
5. 5-chloro-3-oxoadipate => chloride + 2-maleylacetate + H+
6. H+ + 2-maleylacetate + NAD(P)H => 3-oxoadipate + NAD(P)+
   catalysed by: maleylacetate reductase; PnpE; PcpE; maleylacetate reductase 1; TftE; ClcE; TcpD; LinF; TcbF; MacA

The pathway described above is: 2,4,6-trichlorophenol degradation

Identifier: PWY-6178
